# radical S-adenosyl methionine domain-containing protein 2
KEGG ortholog K15045
Symbol: RSAD2

[Pathways]
* Hepatitis C (map05160)
* Influenza A (map05164)

[Genes in model organisms]
* Homo sapiens (human): RSAD2
* Mus musculus (house mouse): Rsad2
* Rattus norvegicus (rat): Rsad2
* Danio rerio (zebrafish): rsad2

[References]
* Chin KC and Cresswell P. Viperin (cig5), an IFN-inducible antiviral protein directly induced by human cytomegalovirus. Proc Natl Acad Sci U S A 98:15125-30 (2001) doi:10.1073/pnas.011593298
